# ATIAS_0.3NETWORK_CLUSTER_1

Organism: Arabidopsis thaliana
Source: PlantGSEA

Enriched GO terms: ribosome  from  Atias et al. BMC Syst Biol. 2009; 3: 86

Genes (126):
RPS13A, AT3G60770, AT3G24830, AT5G35530, RPL23AB, AT1G26880, AT2G19730, AT1G07070, AT3G58700, AT5G61170, RPS28, AT3G23390, RPS11-BETA, AT3G09200, AT3G49910, AT5G27770, AT1G67430, AT3G07110, ATARCA, AT2G25210, AT1G08360, AT4G33865, AT2G36160, RPL18, AT4G29410,
RPL34, AT1G34030, AT1G73230, AT5G22440, AT4G00810, AT5G16130, AT4G34670, AT1G48830, AT1G29250, AT4G12600, AT4G31985, RPS15, AT4G25740, AT3G11510, BBC1, NDPK1, AT2G21580, AT5G59850, PFL, AT3G47370, AT2G44120, AT3G28900, AT3G06680, RPL23AA, AT2G36170,
RACK1B_AT, AT3G56340, AT5G27850, AT3G09630, RS27A, AT2G37190, AT3G62870, AT1G04480, EMB1080, AT2G32060, AT4G17390, AT3G09500, AT3G22230, AT4G25890, AT3G02560, AT3G04920, RPS10B, RLK902, P40, AT2G19750, ATL5, AT2G37600, AT5G56710, SAC52, NOP10,
AT3G02080, AT3G06700, AT1G01100, AT3G58610, AT1G52300, emb2386, BTF3, AT5G03850, AT4G10450, AT5G57290, STV1, AT2G47610, emb2171, AT3G52580, AT5G07090, AT4G14320, AT5G15200, EMB3010, AT3G12390, AT4G29390, AT3G04840, AT2G27710, AT4G16720, RPL5B, AT2G01250,
AT2G41840, AT3G53430, AT4G10480, AT5G02870, AT1G27400, AT5G56670, AT5G67510, AT5G52650, AT3G60245, AT4G26230, RPS6, AT4G15000, PGY1, AT1G18540, AT3G16780, AT3G16080, AT3G59540, AT3G10610, AT5G47700, AT2G39390, AT1G77940, AT3G05560, RPL24A, AT2G20450, AT3G14600,
AT2G34480

Collection: other
